Target: H1-3
Organism: Homo sapiens
Identifier: P16402
Protein name: Histone H1.3

Regulation collected from pathway and interaction resources:
- AR (Androgen receptor) regulates transcription of H1-3 [HTRIdb; PMID 20610535]
- FOXP3 (Forkhead box protein P3) regulates transcription of H1-3 [HTRIdb; PMID 20554955]

Intercellular roles and location: intracellular